pah (ZFIN:ZDB-GENE-031006-2)
Organism: Danio rerio
Type: Gene Ontology causal activity model

Annotated activities:
- pah acts causally upstream of or within cellular response to estrogen stimulus [PMID 18618001]